MONOMER-12957 (cpd27460) in ModelSEED biochemistry

Synonyms: an IPNV capsid assembly protein VP3

MetaCyc MONOMER-12957

Formed in:
- MONOMER-12955 <=> MONOMER-12956 + MONOMER-12957 + MONOMER-12958 (rxn18086, EC 3.4.21.115)
- H2O + MONOMER-12955 <=> MONOMER-12956 + MONOMER-12957 + MONOMER-12958 (rxn46174, EC 3.4.21.115)